Spermidine biosynthesis in Bacillus cereus (strain ATCC 10987 / NRS 248)

Class: Amine and polyamine biosynthesis

Sub-pathway: spermidine from putrescine
Step 1 of 1: Polyamine aminopropyltransferase, gene speE (BCE_5500), UniProt Q72X78, EC 2.5.1.16
  S-adenosyl 3-(methylsulfanyl)propylamine + putrescine = S-methyl-5'-thioadenosine + spermidine + H(+) [RHEA:12721]
  Location: Cytoplasm
  Function: Catalyzes the irreversible transfer of a propylamine group from the amino donor S-adenosylmethioninamine (decarboxy-AdoMet) to putrescine (1,4-diaminobutane) to yield spermidine.
  Evidence for the pathway: by sequence model
